Xuebijing
Rattus norvegicus, Comparative Toxicogenomics Database, MeSH C549376

Interactions in context:
- Xuebijing inhibits the reaction [Paraquat results in increased expression of IL1B mRNA] (PMID 28123623)
- Xuebijing inhibits the reaction [Paraquat results in increased expression of IL6 mRNA] (PMID 28123623)
- Xuebijing inhibits the reaction [Paraquat results in increased expression of TNF mRNA] (PMID 28123623)
